EC 1.1.1.326: zerumbone synthase

Reaction catalysed:
- 10-hydroxy-alpha-humulene + NAD(+) = zerumbone + NADH + H(+)
Comments:
- The enzyme was cloned from shampoo ginger, Zingiber zerumbet.
Class: Oxidoreductases (EC 1.-.-.-) > Acting on the CH-OH group of donors (EC 1.1.-.-) > With NAD(+) or NADP(+) as acceptor (EC 1.1.1.-)
Rhea reactions: 10-hydroxy-alpha-humulene + NAD(+) = zerumbone + NADH + H(+) (RHEA:32327)

Swiss-Prot proteins (1 in 1 organisms):
- Zingiber zerumbet (Shampoo ginger) (Amomum zerumbet): ZSD1 (F1SWA0)
